MNXR176281: RXN-12137.c

Reaction: 9(10)-EpODE (MNXM10465) + 2 NADP(+) (MNXM5) + H2O (WATER) = (9Z,12Z,15Z)-octadecatrienoate (MNXM1108303) + O2 (MNXM735438) + 2 NADPH (MNXM738702)
Not balanced or not checked.
Compounds:
- 9(10)-EpODE (MNXM10465; chebi:88441), C18H30O3, charge 0, SMILES CC/C=C\C/C=C\CC1OC1CCCCCCCC(=O)O
- NADP(+) (MNXM5; chebi:58349), C21H25N7O17P3, charge -3, SMILES NC(=O)C1=CC=C[N+]([C@@H]2O[C@H](COP(=O)([O-])OP(=O)([O-])OC[C@H]3O[C@@H](N4C=NC5=C4N=CN=C5N)[C@H](OP(=O)([O-])[O-])[C@@H]3O)[C@@H](O)[C@H]2O)=C1
- H2O (WATER; mnx:WATER), H2O, charge 0, SMILES [H]O[H]
- (9Z,12Z,15Z)-octadecatrienoate (MNXM1108303; chebi:32387), C18H29O2, charge -1, SMILES CC/C=C\C/C=C\C/C=C\CCCCCCCC(=O)[O-]
- O2 (MNXM735438; chebi:15379), O2, charge 0, SMILES O=O
- NADPH (MNXM738702; chebi:57783), C21H26N7O17P3, charge -4, SMILES NC(=O)C1=CN([C@@H]2O[C@H](COP(=O)([O-])OP(=O)([O-])OC[C@H]3O[C@@H](N4C=NC5=C4N=CN=C5N)[C@H](OP(=O)([O-])[O-])[C@@H]3O)[C@@H](O)[C@H]2O)C=CC1

The same reaction in each source database:
- ModelSEED rxn22454 (RXN-12137.c): 2 NADPH + O2 + Linolenate = H2O + 2 NADP + 9,10-epoxyoctadeca-12,15-dienoate
- ModelSEED rxn22455 (RXN-12137.v): 2 NADPH + O2 + Linolenate = H2O + 2 NADP + 9,10-epoxyoctadeca-12,15-dienoate
